Text mining of the figure suggests these Homo sapiens genes: F2, VWF, GP1BA

Caption: Coagulation factors and their connection to monocyte activation. This figure illustrates the contact phase as well as the tissue factor (TF) pathway of coagulation in a simplified fashion. The framed drug names indicate pharmaceuticals that have already been shown to effectively prevent or treat thrombotic disease in clinical trials. The coagulation factors TF, FII and FXIII are encircled by the star symbol because they are either expressed by monocytes or have a direct effect on monocyte functionality with regard to hypertension. vWF, von Willebrand factor.
Paper: Monocytes as immune targets in arterial hypertension. Philip Wenzel. Br J Pharmacol. 2019 Jun;176(12):1966-1977. PMC6534790, F2
Pathway figure: Coagulation factors and their connection to monocyte activation
